Relations of Homo sapiens PARP16 in HumanCyc, through Pathway Commons
Pathway Commons derived these pairs by rule from the database's reactions. Any PMIDs belong to those reactions, and may not test the pair.

PARP16 catalyses a step that precedes the step catalysed by NAMPT [PMID 8289818, 15674325, 16783377, 22701565, 23230272, 29199039 and 1 more]; NNMT [PMID 8182091, 8575745, 15674325, 17641676, 22701565, 23230272 and 3 more].
PARP16 controls production of nicotinamide [PMID 15674325, 22701565, 23230272, 29199039, 32029454].